Zn2+ influx activates ERK and Akt signaling pathways
Zn2+ influx activates ERK and Akt signaling pathways. Kelsie J. Anson, et al. Proc Natl Acad Sci U S A. 2021 Mar 16;118(11):e2015786118. PMC7980380, F7

The model we propose for Zn2+ activation of kinase pathways involves primarily activation of kinases upstream of ERK, in particular both MEK and Ras, as well as a potentially smaller component of inhibition of phosphatases that sustain ERK signaling. Activation of the MAPK pathway at the Ras node would explain the similar activation patterns of both Akt and ERK.
